thiotetroamide biosynthetic gene cluster from Streptomyces afghaniensis (MIBiG BGC0001236)

Organism: Streptomyces afghaniensis (NCBI taxon 66865)
Biosynthetic class: PKS
Locus: KT282101.1
Annotation: completeness unknown, quality questionable.

Compounds
thiotetroamide

Genes, in cluster order
ttmJ (ALJ49919.1; 398 aa, + strand): TtmJ. predicted role: biosynthetic, additional; domain order PKS_KS(Iterative-KS)
ttmI (ALJ49920.1; 577 aa, - strand): TtmI. predicted role: biosynthetic; domain order AMP-binding - PCP
ttmH (ALJ49921.1; 2283 aa, - strand): TtmH. predicted role: biosynthetic; domain order PKS_KS(Modular-KS) - PKS_AT - PKS_DH - PKS_KR - ACP - Heterocyclization
ttmG (ALJ49922.1; 694 aa, - strand): TtmG. predicted role: biosynthetic, additional; domain order PKS_KS(Hybrid-KS) - PKS_PP
ttmF (ALJ49923.1; 368 aa, - strand): TtmF. predicted role: biosynthetic, additional; domains p450
ttmE (ALJ49924.1; 377 aa, - strand): TtmE. predicted role: biosynthetic, additional; domain order PKS_KS(Iterative-KS)
ttmD (ALJ49925.1; 807 aa, + strand): TtmD. predicted role: regulatory
ttmC (ALJ49926.1; 556 aa, - strand): TtmC. predicted role: biosynthetic, additional
ttmB (ALJ49927.1; 444 aa, - strand): TtmB. predicted role: biosynthetic, additional; domain order PKS_ER
ttmA (ALJ49928.1; 206 aa, + strand): TtmA. predicted role: biosynthetic, additional; domain order Thioesterase
ttmQ (ALJ49929.1; 309 aa, + strand): TtmQ. predicted role: biosynthetic, additional; domains fabH
ttmP (ALJ49930.1; 329 aa, + strand): TtmP. predicted role: biosynthetic, additional; domains p450
ttmO (ALJ49931.1; 72 aa, + strand): TtmO. predicted role: other
ttmN (ALJ49932.1; 611 aa, + strand): TtmN. predicted role: biosynthetic, additional; domains Asn_synthase, GATase_7
ttmM (ALJ49933.1; 271 aa, - strand): TtmM
ttmL (ALJ49934.1; 301 aa, - strand): TtmL. predicted role: regulatory
ttmK (ALJ49935.1; 276 aa, + strand): TtmK. predicted role: biosynthetic, additional; domain order PKS_KR

References: PMID 26458099